Cytochrome P450 2C18 (gene CYP2C18, UniProt P33260, HMDBP01549, locus 10q24); also called CYPIIC18, Cytochrome P450-6b/29c

Organism: Homo sapiens
EC: 1.14.14.1
Location: Peripheral membrane protein; Peripheral membrane protein; Endoplasmic reticulum membrane; Microsome membrane
General function: Involved in monooxygenase activity
Specific function: Cytochromes P450 are a group of heme-thiolate monooxygenases. In liver microsomes, this enzyme is involved in an NADPH-dependent electron transport pathway. It oxidizes a variety of structurally unrelated compounds, including steroids, fatty acids, and xenobiotics.
Domains: p450 (PF00067)

Reactions
RH+reduced flavoprotein + Oxygen = ROH+oxidized flavoprotein + Water (experimental data)

Pathways
Arachidonic acid metabolism (map00590); Chemical carcinogenesis - DNA adducts (map05204); Drug metabolism - cytochrome P450 (map00982); Linoleic acid metabolism (map00591); Metabolism of xenobiotics by cytochrome P450 (map00980); Retinol metabolism (map00830); Serotonergic synapse (map04726)

Associated metabolites
Heme; NADPH; Androstenedione; Formic acid; Estrone; Estradiol; NADP; Testosterone; Linoleic acid; Arachidonic acid; Parathion; Oxygen; Formaldehyde; Caffeine; all-trans-Retinoic acid; Paraxanthine; Valproic acid; Water; 5,6-Epoxy-8,11,14-eicosatrienoic acid; 8,9-Epoxyeicosatrienoic acid; Testosterone sulfate; Hydrogen sulfide; 19-Hydroxyandrost-4-ene-3,17-dione; 7a-Hydroxytestosterone; 19-Oxotestosterone; 6-Hydroxymelatonin; 15(S)-HPETE; 14,15-Epoxy-5,8,11-eicosatrienoic acid; 11,12-Epoxyeicosatrienoic acid; 16(R)-HETE; 11,12,15-THETA; 11H-14,15-EETA; 11,14,15-THETA; 9,10-Epoxyoctadecenoic acid; 12,13-EpOME; Codeine; Citalopram; 15H-11,12-EETA; 19-Oxoandrost-4-ene-3,17-dione; 19-Hydroxytestosterone; 19(S)-HETE; 3',4'-Dihydrodiol (PMID 19934256); Lidocaine (PMID 19934256); 4-ene-Valproic acid (PMID 19934256); Methadone (PMID 19934256); 5-Hydroxyomeprazole (PMID 19934256); Clobazam (PMID 19934256); Hydroxylansoprazole (PMID 19934256); 4-Hydroxycyclophosphamide (PMID 19934256); 4'-Hydroxydiclofenac (PMID 19934256); O-Desmethylverapamil (D-702) (PMID 19515014); S-6-Hydroxywarfarin (PMID 19515014, 19934256); 4-Hydroxypropofol (PMID 19934256); Perphenazine (PMID 19934256); Tolbutamide (PMID 19934256); Desipramine (PMID 19934256); 3-Dechloroethylifosfamide (PMID 10348794, 19934256); Troleandomycin (PMID 19934256); N-Desmethylaminopyrine (PMID 19515014, 19934256); 3-Hydroxymethylantipyrine (PMID 19934256); Clotiazepam (PMID 19934256); Vilazodone; Fospropofol (PMID 9771309)

Gene Ontology
Biological process: xenobiotic metabolic process; small molecule metabolic process
Cellular component: endoplasmic reticulum membrane
Function: electron carrier activity; iron ion binding; monooxygenase activity; heme binding; oxidoreductase activity; transition metal ion binding; catalytic activity; binding; ion binding; metal ion binding; cation binding
Molecular function: testosterone 16-alpha-hydroxylase activity; aromatase activity; heme binding; monooxygenase activity; electron carrier activity; oxygen binding; iron ion binding
Process: oxidation reduction; metabolic process

References
PMID 14702039, PMID 15489334, PMID 15302935, PMID 15164054, PMID 2009263, PMID 8095407, PMID 8333835, PMID 16963442